Relations of Homo sapiens CCNG2 in Comparative Toxicogenomics Database, through Pathway Commons
This database curates links between chemicals and genes. Its gene-to-gene pairs are inferred by rule, often only because both genes are linked to the same chemical, so the cited papers may not show a direct effect.

CCNG2 has its expression controlled by AHR; BRCA1 [PMID 25522274]; ESR1 [PMID 19574409, 22596188]; FOXA1 [PMID 22596188]; NCOA3; NOG [PMID 27188386]; NR1I3; PIK3CA [PMID 20453058]; TP73; TRPV1 [PMID 17332266].
CCNG2 has its state changed by ADIPOQ [PMID 19081562, 22596188]; AHR [PMID 19574409]; AKR1C3 [PMID 19010312, 20036328, 22596188]; BMP15 [PMID 22366471, 22596188]; BMP2 [PMID 22596188, 23313114]; CGA [PMID 19501113, 20378682, 22451503, 22596188]; CGB3 [PMID 8263139, 18191855, 19368227, 20130263, 22429990, 22461451 and 2 more]; CGB5 [PMID 8263139, 18191855, 19368227, 20130263, 22429990, 22461451 and 2 more]; CGB8 [PMID 8263139, 18191855, 19368227, 20130263, 22429990, 22461451 and 2 more]; COMT [PMID 15288375, 22596188]; CYP19A1 [PMID 9435150, 16024248, 16030167, 16054388, 16569475, 21259292 and 4 more]; CYP1A1 [PMID 22596188, 31374317]; CYP2C19 [PMID 9714305, 22596188]; ESR1 [PMID 16061840, 22596188]; ESRRA [PMID 20351196, 22596188]; FGF8 [PMID 22596188]; FGF9 [PMID 22596188, 22798350]; FOXA1 [PMID 22596188]; FSHB [PMID 8263139, 17028438, 18535249, 19081562, 19501113, 22067323 and 12 more]; GDF9 [PMID 22366471, 22596188]; HSD17B1 [PMID 16054388, 18855374, 22596188]; HSD17B12 [PMID 16166196, 17280614, 17641292, 22596188]; HSD17B2 [PMID 16054388, 22596188]; HSD17B4 [PMID 16054388, 22596188]; HSD17B7 [PMID 16054388, 22596188].
CCNG2 has its state changed by IGF1 [PMID 17656051, 19081562, 21239528, 21315524, 22596188, 22798350 and 2 more]; IGF2 [PMID 22596188, 24055520]; LHB [PMID 8263139, 19394185, 22596188, 23433069]; NAMPT [PMID 22596188, 23315983]; PRL [PMID 2943108, 12650681, 22596188]; SULT1E1 [PMID 22596188]; TGFB1 [PMID 18635743, 22596188]; TNF [PMID 16030167, 22596188].
CCNG2 is affected by (-)-demecolcine [PMID 23649840]; (-)-epigallocatechin 3-gallate [PMID 18851785]; 14-Deoxy-11,12-didehydroandrographolide [PMID 22101062]; 17beta-estradiol [PMID 14664709, 15598610, 19619570, 22574217, 22596188, 26865669 and 3 more]; 2,3,7,8-tetrachlorodibenzodioxine [PMID 19574409, 19619570, 20348232, 22596188, 34747641]; 3-methylcholanthrene [PMID 20348232]; 5-azacytidine [PMID 21245298]; 5-fluorouracil [PMID 16510598, 16557594, 17039268, 18754885]; Arsenic Trioxide [PMID 20458559, 24356939, 25424538]; CGP 52608 [PMID 28238834]; CH-223191 [PMID 22596188]; Copper [PMID 30911355]; Dithiothreitol [PMID 17332266]; FREE Fe [PMID 20368581]; Indeno[1,2,3-cd]pyrene [PMID 32251684]; Iron [PMID 20368581]; Lactic Acid [PMID 30851411]; Nicotine [PMID 23416264]; T-2 toxin [PMID 34581912]; acrolein [PMID 32699268]; afimoxifene [PMID 21233418]; aflatoxin B1 [PMID 20106945, 27153756]; alpha phellandrene [PMID 25075043]; alpha-pinene [PMID 32699268]; avobenzone [PMID 31016361].
CCNG2 is affected by beauvericin [PMID 31100301]; benzo[a]pyrene [PMID 20504355, 22228805, 27901495, 30453624]; benzo[a]pyrene diol epoxide I [PMID 20018196, 26238291]; bicalutamide [PMID 15790403]; bis(2-ethylhexyl) phthalate [PMID 31163220]; bisphenol A [PMID 25181051, 26982218, 28711546, 29275510, 30816183, 32528016 and 3 more]; butanal [PMID 26079696]; cadmium dichloride [PMID 25596134]; calcitriol [PMID 16002434]; carbamazepine [PMID 25979313]; chelator [PMID 30911355]; chloroacetaldehyde [PMID 25596134]; cidofovir anhydrous [PMID 25596134]; cisplatin [PMID 25596134, 27392435, 27594783]; clodronic acid [PMID 25596134]; clomiphene [PMID 26865669]; cobalt dichloride [PMID 19376846, 22202117, 24356939]; copper(II) sulfate [PMID 19549813]; coumestrol [PMID 19167446]; cyclosporin A [PMID 20106945, 25562108, 25596134, 27989131]; daunorubicin [PMID 18754885]; deoxynivalenol [PMID 30169763]; diazinon [PMID 24356939]; dicrotophos [PMID 28302478]; dioxygen [PMID 20042640, 20880076, 24236059, 25596134].
CCNG2 is affected by divanadium pentaoxide [PMID 17459161]; dorsomorphin [PMID 27188386]; doxorubicin [PMID 21557330]; enniatin [PMID 31100301]; entinostat [PMID 26272509, 27188386]; estrogen [PMID 21233418]; estrone [PMID 26865669]; ethanol [PMID 23378141]; ethyl methanesulfonate [PMID 23649840]; etoposide [PMID 18754885]; fenofibrate [PMID 25596134]; fingolimod hydrochloride [PMID 24356939]; fluoxetine [PMID 24356939]; folic acid [PMID 23378141]; formaldehyde [PMID 23649840]; fulvestrant [PMID 26865669]; gemcitabine [PMID 17039268]; genistein [PMID 26865669]; hexachlorocyclohexane [PMID 24356939]; hexanone [PMID 14757120]; hexestrol [PMID 26865669]; ifosfamide [PMID 25596134]; indometacin [PMID 16984733]; irinotecan [PMID 18927307]; iron molecular entity [PMID 28483490].
CCNG2 is affected by lithium chloride [PMID 15711924, 17440966]; mercury dibromide [PMID 26272509, 27188386]; mestranol [PMID 26865669]; metformin [PMID 25596134, 29309887]; methyl methanesulfonate [PMID 23649840, 26011545]; methylarsonous acid [PMID 20886546]; methylmercury chloride [PMID 28001369]; naphthoquinone [PMID 23811387]; nickel atom [PMID 24768652, 25583101]; nickel dichloride [PMID 12729255, 17312168, 21455298]; niclosamide [PMID 27542212, 36318118]; nonivamide [PMID 17332266]; ochratoxin A [PMID 24356939]; ozone [PMID 32699268]; p-chloromercuribenzoic acid [PMID 26272509, 27188386]; paclitaxel [PMID 29309887]; panobinostat [PMID 26272509, 27188386]; pentanal [PMID 26079696]; phenylmercury acetate [PMID 26272509, 27188386]; picene [PMID 32251684]; prednisolone [PMID 24356939]; pyrvinium [PMID 27542212]; quercetin [PMID 21632981]; raloxifene hydrochloride [PMID 16497877, 26865669]; silicon dioxide [PMID 25895662].
CCNG2 is affected by sirolimus [PMID 18754885, 21245298, 24356939, 27542212]; sodium arsenite [PMID 20886546, 34032870]; tert-butyl hydroperoxide [PMID 15336504]; thapsigargin [PMID 17332266]; trichostatin A [PMID 15901671, 24935251, 26272509, 27188386, 28542535]; triclosan [PMID 30510588]; urethane [PMID 28818685]; valproic acid [PMID 15901671, 17292431, 23179753, 24383497, 24935251, 25979313 and 4 more]; volatile organic compound [PMID 32699268]; zinc dichloride [PMID 22202117].
CCNG2 is in a complex with AHR; ARNT; ESR1; FOXA1; NCOA3; RORA.